Curated chemical-gene interactions, Comparative Toxicogenomics Database
Organism: Coturnix japonica

The compound results in increased expression of mRNA:
- ACTA2, COL1A1, FN1, IFNG, MAPK14, TMBIM1 (PMID 34216712)

The compound results in decreased expression of mRNA:
- BCL2L1, HMOX1, IL10, NFE2L2, NQO1 (PMID 34216712)

The compound results in increased expression of protein:
- ACTA2, TNF (PMID 34216712)

The compound results in decreased expression of protein:
- HMOX1, NFE2L2 (PMID 34216712)

Effects on cell and tissue processes:
- the compound results in increased apoptotic process, in Kidney (PMID 34216712)
- the compound affects creatinine metabolic process, in Serum (PMID 34216712)
- [the compound affects creatinine metabolic process] which results in increased abundance of Creatinine, in Serum (PMID 34216712)
- the compound affects glutathione metabolic process, in Kidney (PMID 34216712)
- [the compound affects glutathione metabolic process] which results in decreased abundance of Glutathione, in Kidney (PMID 34216712)
- the compound results in increased inflammatory response, in Kidney Tubules (PMID 34216712)
- the compound results in increased inflammatory response, in Kidney Glomerulus (PMID 34216712)
- the compound affects lipid catabolic process, in Kidney (PMID 34216712)
- [the compound affects lipid catabolic process] which results in increased abundance of Malondialdehyde, in Kidney (PMID 34216712)
- the compound results in decreased mitochondrion organization, in Kidney, Mitochondria (PMID 34216712)
- the compound results in increased necrotic cell death, in Kidney Tubules, Epithelial Cells (PMID 34216712)
- the compound results in decreased nucleus organization, in Kidney, Cell Nucleus (PMID 34216712)
- the compound results in decreased superoxide dismutase activity, in Kidney (PMID 34216712)
- the compound affects urate metabolic process, in Serum (PMID 34216712)
- [the compound affects urate metabolic process] which results in increased abundance of Uric Acid, in Serum (PMID 34216712)

Compound: decamethrin (MeSH C017180)
